Increased, synaptic release
Key event 1400, AOP-Wiki

Level of organisation: Cellular
Upstream events: Increased, packaged serotonin
Downstream events: Increased, extracellular serotonin

Part of:
- Serotonin transporter activation to seizure (AOP 223, as key event)
- Serotonin transporter activation to depression (AOP 224, as key event)
- Serotonin transporter activation to agitation (AOP 225, as key event)